An enzyme

## Reaction
* (-)-yatein + 2-oxoglutarate + O2 = (-)-deoxypodophyllotoxin + succinate + CO2 + H2O

## Reactions in KEGG
* Dihydroanhydropodorhizol + 2-Oxoglutarate + Oxygen <=> Deoxypodophyllotoxin + Succinate + CO2 + H2O (R11210)

## Substrates
* (-)-yatein; 2-oxoglutarate; O2

## Products
* (-)-deoxypodophyllotoxin; succinate; CO2; H2O

## Pathways
* Biosynthesis of various plant secondary metabolites (map00999)
* Metabolic pathways (map01100)
* Biosynthesis of secondary metabolites (map01110)

This enzyme is (-)-deoxypodophyllotoxin synthase.
EC 1.14.20.8
Class: Oxidoreductases > Acting on paired donors, with incorporation or reduction of molecular oxygen > With 2-oxoglutarate as one donor, and the other dehydrogenated
Systematic name: (-)-yatein,2-oxoglutarate:oxygen oxidoreductase (ring-forming)
Also called: 2-ODD (gene name)

## Comment
* The enzyme, characterized from the plant Sinopodophyllum hexandrum (mayapple), is involved in the biosynthetic pathway of podophyllotoxin, a non-alkaloid toxin lignan whose derivatives are important anticancer drugs. It catalyses the closure of the central six-membered ring in the aryltetralin scaffold.

## Orthologs
* (-)-deoxypodophyllotoxin synthase (K21202)

## History
* EC 1.14.20.8 created 2016 as EC 1.14.11.50, transferred 2018 to EC 1.14.20.8

## References
* Lau W and Sattely ES. Six enzymes from mayapple that complete the biosynthetic pathway to the etoposide aglycone. Science 349:1224-8 (2015) PMID:26359402
